opheline kinase
Rhea reaction RHEA:17553

Enzyme classification: EC 2.7.3.7, opheline kinase
Equation: guanidinoethyl methyl phosphate + ATP = N'-phosphoguanidinoethyl methylphosphate + ADP + H(+)
Participants:
- guanidinoethyl methyl phosphate [guanidinoethyl methyl phosphate zwitterion]: CHEBI:58042; formula C4H12N3O4P, charge 0; SMILES COP(=O)([O-])OCCNC(N)=[NH2+]
- ATP [ATP(4−)]: CHEBI:30616; formula C10H12N5O13P3, charge -4; SMILES Nc1ncnc2c1ncn2[C@@H]1O[C@H](COP(=O)([O-])OP(=O)([O-])OP(=O)([O-])[O-])[C@@H](O)[C@H]1O
- N'-phosphoguanidinoethyl methylphosphate [N'-phosphonatoguanidinoethyl methyl phosphate(2−)]: CHEBI:58599; formula C4H11N3O7P2, charge -2; SMILES COP(=O)([O-])OCCNC(=[NH2+])NP(=O)([O-])[O-]
- ADP [ADP(3−)]: CHEBI:456216; formula C10H12N5O10P2, charge -3; SMILES Nc1ncnc2c1ncn2[C@@H]1O[C@H](COP(=O)([O-])OP(=O)([O-])[O-])[C@@H](O)[C@H]1O
- H(+) [hydron]: CHEBI:15378; formula H, charge 1; SMILES [H+]
Reaction SMILES (left to right): COP(=O)([O-])OCCNC(N)=[NH2+].NC1=NC=NC2=C1N=CN2[C@@H]1O[C@H](COP(=O)([O-])OP(=O)([O-])OP(=O)([O-])[O-])[C@@H](O)[C@H]1O>>COP(=O)([O-])OCCNC(=[NH2+])NP(=O)([O-])[O-].NC1=NC=NC2=C1N=CN2[C@@H]1O[C@H](COP(=O)([O-])OP(=O)([O-])[O-])[C@@H](O)[C@H]1O.[H+]
Status: approved, chemically balanced.
Gene Ontology function: GO:0050154 opheline kinase activity
Cross-references: MetaCyc OPHELINE-KINASE-RXN; KEGG R04388

Literature: PMID:5916337
